A biochemical reaction

Equation
ATP + [Hydroxymethylglutaryl-CoA reductase (NADPH)] <=> ADP + [Hydroxymethylglutaryl-CoA reductase (NADPH)] phosphate

Compounds
ATP (C00002, C10H16N5O13P3)
ADP (C00008, C10H15N5O10P2)
[Hydroxymethylglutaryl-CoA reductase (NADPH)] (C04632, C4H6N2O3R2)
[Hydroxymethylglutaryl-CoA reductase (NADPH)] phosphate (C04768, C4H7N2O6PR2)

Substrate-product pairs
ATP / ADP (RC00002)
[Hydroxymethylglutaryl-CoA reductase (NADPH)] / [Hydroxymethylglutaryl-CoA reductase (NADPH)] phosphate (RC00017)

The reaction described above: ATP:[hydroxymethylglutaryl-CoA reductase (NADPH)] phosphotransferase
KEGG reaction R04555

Enzymes
[hydroxymethylglutaryl-CoA reductase (NADPH)] kinase (EC 2.7.11.31)

Cross-references
RHEA: 23175
